Organism: Listeria monocytogenes serotype 4a (strain HCC23)

Sub-pathway: carbamoyl phosphate from L-arginine
Step 1 of 2: Arginine deiminase, gene arcA (LMHCC_2627), UniProt B8DAM3, EC 3.5.3.6
  L-arginine + H2O = L-citrulline + NH4(+) [RHEA:19597]
  Location: Cytoplasm
  Evidence for the pathway: by sequence model
Step 2 of 2: Ornithine carbamoyltransferase, gene arcB (LMHCC_0975), UniProt B8DHF4, EC 2.1.3.3
  carbamoyl phosphate + L-ornithine = L-citrulline + phosphate + H(+) [RHEA:19513]
  Location: Cytoplasm
  Function: Reversibly catalyzes the transfer of the carbamoyl group from carbamoyl phosphate (CP) to the N(epsilon) atom of ornithine (ORN) to produce L-citrulline.
  Evidence for the pathway: by sequence model

Pathway: L-arginine degradation via ADI pathway (amino-acid degradation) in Listeria monocytogenes serotype 4a (strain HCC23).
